One subsystem of iCstr1054FB23 (BioModels MODEL2304270001), a genome-scale metabolic model of Corynebacterium striatum: 507 reactions and 414 genes (part 2 of 3).

170. Indole 3 pyruvate decarboxylase, EC 4.1.1.43, 4.1.1.74
   H+ + Indolepyruvate <-> CO2 + Indole 3 acetaldehyde  (default)
   Genes: I6I11_09875 or I6I11_05655

171. Aldehyde dehydrogenase (indole-3-acetaldehyde, NAD), EC 1.2.1.3
   H2O + Indole 3 acetaldehyde + NAD+ -> 2 H+ + Indole 3 acetate + NADH  (default)
   Genes: I6I11_07350 or I6I11_08925

172. Phosphoserine phosphatase (L-serine), EC 3.1.3.3
   H2O + O-Phospho-L-serine -> Phosphate + L-Serine  (default)
   Genes: I6I11_02330 or (I6I11_09370 and I6I11_10915 and I6I11_06370)

173. L-serine deaminase, EC 4.3.1.15, 4.3.1.17, 4.3.1.19
   L-Serine -> Ammonium + Pyruvate  (default)
   Genes: I6I11_03135 or I6I11_03680

174. Tryptophan synthase (indole), EC 4.2.1.122, 4.2.1.20
   Indole + L-Serine -> H2O + L-Tryptophan  (default)
   Genes: I6I11_09010 or (I6I11_09010 and I6I11_09015)

175. Histidinol-phosphatase, EC 3.1.3.15
   H2O + L-Histidinol phosphate -> L-Histidinol + Phosphate  (default)
   Genes: I6I11_13235 or I6I11_04470

176. 2-methylcitrate synthase, EC 2.3.3.5
   H2O + Oxaloacetate + Propanoyl-CoA -> 2-Methylcitrate + CoA + H+  (default)
   Genes: I6I11_12295

177. 2-methylcitrate dehydratase, EC 4.2.1.79
   2-Methylcitrate -> Cis-2-Methylaconitate + H2O  (default)
   Genes: I6I11_12285

178. 2-methylisocitrate dehydratase, EC 4.2.1.99
   Cis-2-Methylaconitate + H2O <-> Methylisocitrate  (default)
   Genes: I6I11_02345

179. Malate dehydrogenase, EC 1.1.1.299, 1.1.1.37
   L-Malate + NAD+ <-> H+ + NADH + Oxaloacetate  (default)
   Genes: I6I11_05540 or I6I11_05865

180. Phosphoenolpyruvate carboxykinase (GTP), EC 4.1.1.32
   GTP + Oxaloacetate -> CO2 + GDP + Phosphoenolpyruvate  (default)
   Genes: I6I11_07975

181. 3-deoxy-D-arabino-heptulosonate 7-phosphate synthetase, EC 2.5.1.54
   D-Erythrose 4-phosphate + H2O + Phosphoenolpyruvate -> 2-Dehydro-3-deoxy-D-arabino-heptonate 7-phosphate + Phosphate  (default)
   Genes: I6I11_04755

182. 3-dehydroquinate synthase, EC 4.2.3.4
   2-Dehydro-3-deoxy-D-arabino-heptonate 7-phosphate -> 3-Dehydroquinate + Phosphate  (default)
   Genes: I6I11_03015

183. 3-dehydroquinate dehydratase, irreversible, EC 4.2.1.10
   3-Dehydroquinate -> 3-Dehydroshikimate + H2O  (default)
   Genes: I6I11_07300 or I6I11_03010

184. Shikimate dehydrogenase, EC 1.1.1.25, 1.1.1.282
   3-Dehydroshikimate + H+ + NADPH <-> NADP+ + Shikimate  (default)
   Genes: I6I11_03035

185. Shikimate kinase, EC 2.7.1.71
   ATP + Shikimate -> ADP + H+ + Shikimate 5-phosphate  (default)
   Genes: I6I11_03020

186. 3-phosphoshikimate 1-carboxyvinyltransferase, EC 2.5.1.19
   Phosphoenolpyruvate + Shikimate 5-phosphate <-> 5-O-(1-Carboxyvinyl)-3-phosphoshikimate + Phosphate  (default)
   Genes: I6I11_13055

187. Chorismate synthase, EC 4.2.3.5
   5-O-(1-Carboxyvinyl)-3-phosphoshikimate -> Chorismate + Phosphate  (default)
   Genes: I6I11_03025

188. Chorismate mutase, EC 5.4.99.5
   Chorismate -> Prephenate  (default)
   Genes: I6I11_13600

189. Prephenate dehydrogenase, EC 1.3.1.12
   NAD+ + Prephenate -> 3-(4-Hydroxyphenyl)pyruvate + CO2 + NADH  (default)
   Genes: I6I11_09965

190. Prephenate dehydratase, EC 4.2.1.51, 4.2.1.91
   H+ + Prephenate -> CO2 + H2O + Phenylpyruvate  (default)
   Genes: I6I11_08200

191. Isochorismate synthase, EC 5.4.4.2
   Chorismate <-> Isochorismate  (default)
   Genes: I6I11_01875

192. Dihydroxyacetone phosphotransferase, EC 2.7.1.121
   Dihydroxyacetone + Phosphoenolpyruvate -> Dihydroxyacetone phosphate + Pyruvate  (default)
   Genes: (I6I11_03465 and I6I11_03475 and I6I11_03470) or (I6I11_03465 and I6I11_03765 and I6I11_03780)

193. Quinolinate synthase, EC 2.5.1.72
   Dihydroxyacetone phosphate + Iminoaspartate -> 2 H2O + Phosphate + Quinolinate + H+  (default)
   Genes: I6I11_13545

194. Nicotinate-nucleotide diphosphorylase (carboxylating), EC 2.4.2.19
   2 H+ + 5-Phospho-alpha-D-ribose 1-diphosphate + Quinolinate -> CO2 + Nicotinate D-ribonucleotide + Diphosphate  (default)
   Genes: I6I11_13555

195. Nicotinate-nucleotide adenylyltransferase, EC 2.7.7.1, 2.7.7.18
   ATP + H+ + Nicotinate D-ribonucleotide <-> Deamino-NAD+ + Diphosphate  (default)
   Genes: I6I11_05700

196. Deamino-NAD+ nucleotidohydrolase, EC 3.6.1.22, 3.6.1.9
   Deamino-NAD+ + H2O -> AMP + 2 H+ + Nicotinate D-ribonucleotide  (default)
   Genes: I6I11_13130

197. NAD synthase (nh3), EC 6.3.1.5, 6.3.5.1
   ATP + Deamino-NAD+ + Ammonium -> AMP + H+ + NAD+ + Diphosphate  (default)
   Genes: I6I11_06415

198. Tagatose-bisphosphate aldolase, EC 4.1.2.40
   D-Tagatose 1,6-biphosphate <-> Dihydroxyacetone phosphate + Glyceraldehyde 3-phosphate  (default)

199. Triose-phosphate isomerase, EC 5.3.1.1
   Dihydroxyacetone phosphate <-> Glyceraldehyde 3-phosphate  (default)
   Genes: I6I11_02200

200. Glyceraldehyde-3-phosphate dehydrogenase, EC 1.2.1.12, 1.2.1.59
   Glyceraldehyde 3-phosphate + NAD+ + Phosphate <-> 3-Phospho-D-glyceroyl phosphate + H+ + NADH  (default)
   Genes: I6I11_00435 or I6I11_02190

201. Phosphoglycerate kinase, EC 2.7.2.3
   3-Phospho-D-glycerate + ATP <-> 3-Phospho-D-glyceroyl phosphate + ADP  (default)
   Genes: I6I11_02195

202. Transaldolase, EC 2.2.1.2
   Glyceraldehyde 3-phosphate + Sedoheptulose 7-phosphate <-> D-Erythrose 4-phosphate + D-Fructose 6-phosphate  (default)
   Genes: I6I11_02225

203. Erythrose 4-phosphate dehydrogenase, EC 1.2.1.72
   D-Erythrose 4-phosphate + H2O + NAD+ <-> 4-Phospho-D-erythronate + 2 H+ + NADH  (default)
   Genes: I6I11_02190

204. Transketolase, EC 2.2.1.1
   D-Erythrose 4-phosphate + D-Xylulose 5-phosphate <-> D-Fructose 6-phosphate + Glyceraldehyde 3-phosphate  (default)
   Genes: I6I11_02230

205. Mannitol-1-phosphate 5-dehydrogenase, EC 1.1.1.17
   D-Mannitol 1-phosphate + NAD+ <-> D-Fructose 6-phosphate + H+ + NADH  (default)

206. Mannose-6-phosphate isomerase, EC 5.3.1.8
   D-Mannose 6-phosphate <-> D-Fructose 6-phosphate  (default)
   Genes: I6I11_12980

207. Sorbitol-6-phosphate dehydrogenase, EC 1.1.1.140
   NAD+ + D-Sorbitol 6-phosphate <-> D-Fructose 6-phosphate + H+ + NADH  (default)

208. Enolase, EC 4.2.1.11
   D-Glycerate 2-phosphate <-> H2O + Phosphoenolpyruvate  (default)
   Genes: I6I11_00575

209. Phosphoenolpyruvate carboxylase, EC 4.1.1.31
   CO2 + H2O + Phosphoenolpyruvate -> H+ + Oxaloacetate + Phosphate  (default)
   Genes: I6I11_12110

210. Pyruvate kinase, EC 2.7.1.40
   ADP + H+ + Phosphoenolpyruvate -> ATP + Pyruvate  (default)
   Genes: I6I11_04415

211. UDP-N-acetylglucosamine 1-carboxyvinyltransferase, EC 2.5.1.7
   Phosphoenolpyruvate + UDP-N-acetyl-D-glucosamine -> Phosphate + UDP-N-acetyl-3-O-(1-carboxyvinyl)-D-glucosamine  (default)
   Genes: I6I11_06525

212. UDP-N-acetylenolpyruvoylglucosamine reductase, EC 1.3.1.98
   H+ + NADPH + UDP-N-acetyl-3-O-(1-carboxyvinyl)-D-glucosamine -> NADP+ + UDP-N-acetylmuramate  (default)
   Genes: I6I11_10615 or I6I11_01145

213. Tryptophan synthase (indoleglycerol phosphate), EC 4.1.2.8, 4.2.1.20
   C'-(3-Indolyl)-glycerol 3-phosphate -> Glyceraldehyde 3-phosphate + Indole  (default)
   Genes: I6I11_09010 or (I6I11_09010 and I6I11_09015)

214. Asparagine synthase (glutamine-hydrolysing), EC 6.3.5.4
   L-Aspartate + ATP + L-Glutamine + H2O -> AMP + L-Asparagine + L-Glutamate + H+ + Diphosphate  (default)
   Genes: I6I11_04835

215. L-asparaginase, EC 3.5.1.1, 3.5.1.38, 3.5.5.4
   L-Asparagine + H2O -> L-Aspartate + Ammonium  (default)
   Genes: I6I11_04600

216. Adenylosuccinate synthase, EC 6.3.4.4
   L-Aspartate + GTP + IMP -> N6-(1,2-Dicarboxyethyl)-AMP + GDP + 2 H+ + Phosphate  (default)
   Genes: I6I11_07250

217. Adenylsuccinate lyase, EC 4.3.2.2
   N6-(1,2-Dicarboxyethyl)-AMP <-> AMP + Fumarate  (default)
   Genes: I6I11_06750

218. Adenylosuccinate lyase, EC 4.3.2.2
   (S)-2-[5-Amino-1-(5-phospho-D-ribosyl)imidazole-4-carboxamido]succinate <-> 5-Amino-1-(5-Phospho-D-ribosyl)imidazole-4-carboxamide + Fumarate  (default)
   Genes: I6I11_06750

219. Fumarase, EC 4.2.1.2
   Fumarate + H2O <-> L-Malate  (default)
   Genes: I6I11_00735

220. Aspartate carbamoyltransferase, EC 2.1.3.2
   L-Aspartate + Carbamoyl phosphate -> N-Carbamoyl-L-aspartate + H+ + Phosphate  (default)
   Genes: I6I11_02070

221. Dihydroorotase, EC 3.5.2.3
   (S)-Dihydroorotate + H2O <-> N-Carbamoyl-L-aspartate + H+  (default)
   Genes: I6I11_02075

222. Aspartate kinase, EC 2.7.2.4
   L-Aspartate + ATP <-> 4-Phospho-L-aspartate + ADP  (default)
   Genes: I6I11_10170

223. Aspartate-semialdehyde dehydrogenase, EC 1.2.1.11
   L-Aspartate 4-semialdehyde + NADP+ + Phosphate <-> 4-Phospho-L-aspartate + H+ + NADPH  (default)
   Genes: I6I11_10175

224. L-aspartate oxidase, EC 1.4.3.16
   L-Aspartate + O2 -> Hydrogen peroxide + Iminoaspartate  (default)
   Genes: I6I11_13550

225. L-aspartase, EC 4.3.1.1
   L-Aspartate -> Fumarate + Ammonium  (default)
   Genes: I6I11_02450

226. Phosphoribosylaminoimidazolesuccinocarboxamide synthase, EC 6.3.2.6
   5-amino-1-(5-phospho-D-ribosyl)imidazole-4-carboxylate + L-Aspartate + ATP -> (S)-2-[5-Amino-1-(5-phospho-D-ribosyl)imidazole-4-carboxamido]succinate + ADP + 2 H+ + Phosphate  (default)
   Genes: I6I11_06745

227. Carbamoyl-phosphate synthase (glutamine-hydrolysing), EC 6.3.5.5
   2 ATP + L-Glutamine + H2O + Bicarbonate -> 2 ADP + Carbamoyl phosphate + L-Glutamate + 2 H+ + Phosphate  (default)
   Genes: I6I11_02080 and I6I11_02085

228. CTP synthase (glutamine), EC 6.3.4.2
   ATP + L-Glutamine + H2O + UTP -> ADP + CTP + L-Glutamate + 2 H+ + Phosphate  (default)
   Genes: I6I11_04980

229. Nucleoside-diphosphate kinase (ATP:CDP), EC 2.7.4.6
   ATP + CDP <-> ADP + CTP  (default)
   Genes: I6I11_05815

230. Nucleoside-triphosphatase (CTP), EC 3.6.1.15, 3.6.1.5
   CTP + H2O -> CDP + H+ + Phosphate  (default)
   Genes: I6I11_13050 or I6I11_06315

231. Cytidylate kinase (CMP), EC 2.7.4.14, 2.7.4.25
   ATP + CMP <-> ADP + CDP  (default)
   Genes: I6I11_02720

232. Ribonucleoside-diphosphate reductase (CDP), EC 1.17.4.1
   CDP + Reduced thioredoxin -> DCDP + H2O + Oxidized thioredoxin  (default)
   Genes: I6I11_08370 or I6I11_09110 or I6I11_05910 or I6I11_06395 or (I6I11_05920 and I6I11_06390) or (I6I11_06380 and I6I11_06390)

233. Cytidylate kinase (dCMP), EC 2.7.4.13, 2.7.4.14, 2.7.4.25
   ATP + DCMP <-> ADP + DCDP  (default)
   Genes: I6I11_02720

234. Nucleoside-diphosphate kinase (ATP:dCDP), EC 2.7.4.6
   ATP + DCDP <-> ADP + DCTP  (default)
   Genes: I6I11_05815

235. DCTP deaminase, EC 3.5.4.13
   DCTP + H2O + H+ -> DUTP + Ammonium  (default)
   Genes: I6I11_07475

236. DUTP diphosphatase, EC 3.6.1.-, 3.6.1.23, 3.6.1.9
   DUTP + H2O -> DUMP + H+ + Diphosphate  (default)
   Genes: I6I11_00560 or I6I11_03370

237. 5'-nucleotidase (dUMP), EC 3.1.3.5, 3.1.3.89
   DUMP + H2O -> Deoxyuridine + Phosphate  (default)
   Genes: I6I11_09300

238. Thymidylate synthase, EC 2.1.1.45
   DUMP + 5,10-Methylenetetrahydrofolate -> 7,8-Dihydrofolate + DTMP  (default)
   Genes: I6I11_13495

239. DTMP kinase, EC 2.7.4.12, 2.7.4.13, 2.7.4.9
   ATP + DTMP <-> ADP + DTDP  (default)
   Genes: I6I11_13000

240. Nucleoside-diphosphate kinase (ATP:dTDP), EC 2.7.4.6
   ATP + DTDP <-> ADP + DTTP  (default)
   Genes: I6I11_05815

241. Nucleoside triphosphate pyrophosphorylase (dttp), EC 3.6.1.19, 3.6.1.9
   DTTP + H2O -> DTMP + H+ + Diphosphate  (default)
   Genes: I6I11_12355 or I6I11_00560

242. 5'-nucleotidase (dTMP), EC 3.1.3.35, 3.1.3.5, 3.1.3.89
   DTMP + H2O -> Phosphate + Thymidine  (default)
   Genes: I6I11_09300

243. Thymidylate synthase (FAD dependent), EC 2.1.1.148
   DUMP + H+ + 5,10-Methylenetetrahydrofolate + NADPH -> DTMP + NADP+ + 5,6,7,8-Tetrahydrofolate  (default)
   Genes: I6I11_03940

244. Nucleoside-diphosphate kinase (ATP:dUDP), EC 2.7.4.6
   ATP + DUDP <-> ADP + DUTP  (default)
   Genes: I6I11_05815

245. Nucleoside triphosphate pyrophosphorylase (dctp), EC 3.6.1.12, 3.6.1.65, 3.6.1.9
   DCTP + H2O -> DCMP + H+ + Diphosphate  (default)
   Genes: I6I11_00560 or I6I11_01165 or I6I11_01980

246. Nucleoside triphosphate pyrophosphorylase (ctp), EC 3.6.1.65, 3.6.1.8, 3.6.1.9
   CTP + H2O -> CMP + H+ + Diphosphate  (default)
   Genes: I6I11_00560 or I6I11_01165 or I6I11_01980

247. Ribonucleoside triphosphate reductase  CTP, EC 1.17.4.2
   CTP + Reduced thioredoxin -> DCTP + H2O + Oxidized thioredoxin  (default)
   Genes: I6I11_11380 or I6I11_06395

248. Glutaminase, EC 1.4.1.13, 1.4.7.1, 3.5.1.2, 3.5.1.38, 4.3.3.6, 6.3.4.2, 6.3.5.2, 6.3.5.4, 6.3.5.5
   L-Glutamine + H2O -> L-Glutamate + Ammonium  (default)
   Genes: I6I11_06185

249. Glutamine phosphoribosyldiphosphate amidotransferase, EC 2.4.2.14
   L-Glutamine + H2O + 5-Phospho-alpha-D-ribose 1-diphosphate -> L-Glutamate + Diphosphate + 5-Phospho-beta-D-ribosylamine  (default)
   Genes: I6I11_06685

250. GMP synthase, EC 6.3.5.2
   ATP + L-Glutamine + H2O + Xanthosine 5'-phosphate -> AMP + L-Glutamate + GMP + 2 H+ + Diphosphate  (default)
   Genes: I6I11_11875

251. Guanylate kinase (GMP:ATP), EC 2.7.4.8
   ATP + GMP <-> ADP + GDP  (default)
   Genes: I6I11_02100

252. 5'-nucleotidase (GMP), EC 3.1.3.5
   GMP + H2O -> Guanosine + Phosphate  (default)
   Genes: I6I11_05130

253. Ribosylpyrimidine nucleosidase, EC 3.2.2.1, 3.2.2.8
   Guanosine + H2O -> Guanine + D-Ribose  (default)
   Genes: I6I11_03450

254. Guanine phosphoribosyltransferase, EC 2.4.2.22, 2.4.2.7, 2.4.2.8
   Guanine + 5-Phospho-alpha-D-ribose 1-diphosphate -> GMP + Diphosphate  (default)
   Genes: I6I11_07025 or I6I11_09600

255. Imidazole-glycerol-3-phosphate synthase, EC 2.4.2.-, 4.1.3.-
   L-Glutamine + 5-[(5-phospho-1-deoxyribulos-1-ylamino)methylideneamino]-1-(5-phosphoribosyl)imidazole-4-carboxamide -> 5-Amino-1-(5-Phospho-D-ribosyl)imidazole-4-carboxamide + D-erythro-1-(Imidazol-4-yl)glycerol 3-phosphate + L-Glutamate + H+  (default)
   Genes: I6I11_04440 and I6I11_04455

256. Imidazoleglycerol-phosphate dehydratase, EC 4.2.1.19
   D-erythro-1-(Imidazol-4-yl)glycerol 3-phosphate -> H2O + 3-(Imidazol-4-yl)-2-oxopropyl phosphate  (default)
   Genes: I6I11_04470

257. 5 10 methylenetetrahydrofolatereductase  NADPH, EC 1.5.1.20
   H+ + 5,10-Methylenetetrahydrofolate + NADPH -> 5-Methyltetrahydrofolate + NADP+  (default)
   Genes: I6I11_09290

258. Glutarate-semialdehyde:NAD+ oxidoreductase, EC 1.2.1.20
   H2O + NAD+ + 5-Oxopentanoate <-> Glutarate + 2 H+ + NADH  (default)
   Genes: I6I11_08940 or I6I11_12860

259. Ornithine Decarboxylase, EC 4.1.1.17
   H+ + L-Ornithine -> CO2 + Putrescine  (default)
   Genes: I6I11_11260

260. Allantoate amidinohydrolase  reversible, EC 3.5.3.4
   Allantoate + H2O <-> (-)-Ureidoglycolate + Urea  (default)

261. Urea carboxylase, EC 6.3.4.6
   ATP + Bicarbonate + Urea <-> ADP + Allophanate + H+ + Phosphate  (default)

262. Allophanate hydrolase, EC 3.5.1.54
   Allophanate + H2O + 3 H+ -> 2 CO2 + 2 Ammonium  (default)
   Genes: I6I11_12595

263. L-aminoadipate-semialdehyde dehydrogenase (NADH), EC 1.2.1.31
   L 2 Aminoadipate 6 semialdehyde + H2O + NAD+ -> L 2 Aminoadipate + 2 H+ + NADH  (default)
   Genes: I6I11_12775

264. Aminobutyraldehyde dehydrogenase, EC 1.2.1.-, 1.2.1.19, 1.2.1.3
   4-Aminobutanal + H2O + NAD+ -> 4-Aminobutanoate + 2 H+ + NADH  (default)
   Genes: I6I11_07350 or I6I11_08925

265. N-acetylglucosamine kinase, EC 2.7.1.59
   N-Acetyl-D-glucosamine + ATP -> N-Acetyl-D-glucosamine 6-phosphate + ADP + H+  (default)

266. N-acetylmuramate 6-phosphate hydrolase, EC 4.2.1.126
   N-acetylmuramate 6-phosphate + H2O -> N-Acetyl-D-glucosamine 6-phosphate + D-Lactate  (default)

267. Acetylornithine deacetylase, EC 3.5.1.14, 3.5.1.16
   N2-Acetyl-L-ornithine + H2O -> Acetate + L-Ornithine  (default)
   Genes: I6I11_12265 or I6I11_13285 or I6I11_05615

268. Adenylate kinase, EC 2.7.4.3
   AMP + ATP <-> 2 ADP  (default)
   Genes: I6I11_11640

269. Adenylate cyclase, EC 4.6.1.1
   ATP -> CAMP + Diphosphate  (default)
   Genes: I6I11_08275 or I6I11_09375 or I6I11_10485

270. 3',5'-cyclic-nucleotide phosphodiesterase, EC 3.1.4.17, 3.1.4.53
   CAMP + H2O -> AMP + H+  (default)

271. Aldehyde dehydrogenase  formaldehyde  NAD, EC 1.2.1.46
   Formaldehyde + H2O + NAD+ -> Formate + 2 H+ + NADH  (default)
   Genes: I6I11_10510 or I6I11_01660

272. Aldehyde dehydrogenase (phenylacetaldehyde, NAD), EC 1.2.1.39, 1.2.1.5
   H2O + NAD+ + Phenylacetaldehyde <-> 2 H+ + NADH + Phenylacetic acid  (default)
   Genes: I6I11_07350

273. Phenylacetate-CoA ligase, EC 6.2.1.30
   ATP + CoA + Phenylacetic acid -> AMP + Phenylacetyl-CoA + Diphosphate  (default)
   Genes: I6I11_08645

274. Alanyl aminopeptidase (cys-gly), EC 3.4.11.1, 3.4.11.2, 3.4.11.23, 3.4.13.-, 3.4.13.18
   Cys Gly + H2O -> L-Cysteine + Glycine  (default)
   Genes: I6I11_03005 or I6I11_04860 or I6I11_06000 or (I6I11_10540 and I6I11_11645)

275. Ap4A hydrolase, EC 3.6.1.41
   P1,P4-Bis(5'-adenosyl) tetraphosphate + H2O -> 2 ADP + 2 H+  (default)
   Genes: I6I11_03260

276. L-ascorbate 6-phosphate lactonase, EC 3.1.1.-
   L-ascorbate-6-phosphate + H2O -> 3-keto-L-gulonate-6-phosphate + H+  (default)

277. 3-keto-L-gulonate 6-phosphate decarboxylase, EC 4.1.1.85
   3-keto-L-gulonate-6-phosphate + H+ -> CO2 + L-Xylulose 5-phosphate  (default)

278. L-xylulose 5-phosphate 3-epimerase, EC 5.-.-.-, 5.1.3.22
   L-Xylulose 5-phosphate -> L-Ribulose 5-phosphate  (default)

279. L-ribulose-phosphate 4-epimerase, EC 5.1.3.4
   L-Ribulose 5-phosphate <-> D-Xylulose 5-phosphate  (default)

280. Ribulose 5-phosphate 3-epimerase, EC 5.1.3.1
   D-Ribulose 5-phosphate <-> D-Xylulose 5-phosphate  (default)
   Genes: I6I11_02140

281. L-allo-threonine dehydrogenase, EC 1.1.1.381
   L-Allo-threonine + NADP+ <-> L-2-Amino-3-oxobutanoate + H+ + NADPH  (default)
   Genes: I6I11_09685

282. 6-carboxyhexanoate-CoA ligase, EC 6.2.1.14
   ATP + CoA + Pimelate -> AMP + Pimeloyl-CoA + Diphosphate  (default)
   Genes: I6I11_03640

283. Choline dehydrogenase, EC 1.1.1.1
   Choline + NAD+ -> Betaine aldehyde + H+ + NADH  (default)
   Genes: I6I11_09700

284. Betaine-aldehyde dehydrogenase, EC 1.2.1.8
   Betaine aldehyde + H2O + NAD+ -> Glycine betaine + 2 H+ + NADH  (default)
   Genes: I6I11_09690

285. Betaine-aldehyde dehydrogenase, EC 1.2.1.8
   Betaine aldehyde + H2O + NADP+ -> Glycine betaine + 2 H+ + NADPH  (default)
   Genes: I6I11_09690

286. Cyanide sulfurtransferase, EC 2.8.1.1
   Hydrogen cyanide + Thiosulfate -> 2 H+ + Sulfite + Thiocyanate  (default)
   Genes: I6I11_07050 or I6I11_07295 or I6I11_12330

287. Sulfite reductase (NADPH2), EC 1.8.1.2
   4 H+ + 3 NADPH + Sulfite -> 3 H2O + Hydrogen sulfide + 3 NADP+  (default)
   Genes: I6I11_12125

288. Deoxyadenylate kinase, EC 2.7.4.11, 2.7.4.13, 2.7.4.3
   ATP + DAMP <-> ADP + DADP  (default)

289. Nucleoside-diphosphate kinase (ATP:dADP), EC 2.7.4.6
   ATP + DADP <-> ADP + DATP  (default)
   Genes: I6I11_05815

290. Deoxycytidine deaminase, EC 3.5.4.5
   Deoxycytidine + H2O + H+ -> Deoxyuridine + Ammonium  (default)
   Genes: I6I11_01745

291. Dihydroxy-acid dehydratase (2,3-dihydroxy-3-methylbutanoate), EC 4.2.1.9
   (R)-2,3-Dihydroxy-3-methylbutanoate -> 3-Methyl-2-oxobutanoate + H2O  (default)
   Genes: I6I11_01710

292. Dihydroxy-acid dehydratase (2,3-dihydroxy-3-methylpentanoate), EC 4.2.1.9
   (R)-2,3-Dihydroxy-3-methylpentanoate -> (S)-3-Methyl-2-oxopentanoate + H2O  (default)
   Genes: I6I11_01710

293. Dihydroxyacetone kinase, EC 2.7.1.29
   ATP + Dihydroxyacetone -> ADP + Dihydroxyacetone phosphate + H+  (default)
   Genes: I6I11_05180

294. 3 4 dihydroxyphenylacetate 2 3 dioxygenase, EC 1.13.11.15
   3-4-Dihydroxyphenylacetate + O2 -> 2-Hydroxy-5-carboxymethylmuconate-Semialdehyde + H+  (default)

295. 4 carboxy 2 hydroxymuconate 6 semialdehyde dehydrogenase, EC 1.1.1.312, 1.2.1.60
   2-Hydroxy-5-carboxymethylmuconate-Semialdehyde + H2O + NAD+ -> 5-Carboxymethyl-2-hydroxymuconate + 2 H+ + NADH  (default)
   Genes: I6I11_08960

296. 5 carboxymethyl 2 hydroxymuconate delta isomerase, EC 5.3.3.10
   5-Carboxymethyl-2-hydroxymuconate -> 5-Carboxy-2-oxohept-3-enedioate  (default)

297. Dihydropyrimidinase (5,6-dihydrouracil), EC 3.5.2.2
   5,6-dihydrouracil + H2O -> N-Carbamoyl-beta-alanine + H+  (default)

298. Beta-ureidopropionase, EC 3.5.1.6
   N-Carbamoyl-beta-alanine + H2O + 2 H+ -> Beta-Alanine + CO2 + Ammonium  (default)
   Genes: I6I11_07335

299. Dihydroneopterin triphosphate pyrophosphatase, EC 3.6.1.67
   2-Amino-4-hydroxy-6-(erythro-1,2,3-trihydroxypropyl)dihydropteridine triphosphate + H2O -> Dihydroneopterin monophosphate + H+ + Diphosphate  (default)
   Genes: I6I11_01165 or I6I11_02615 or I6I11_04985

300. Dihydroneopterin monophosphate dephosphorylase, EC 3.6.1.-
   Dihydroneopterin monophosphate + H2O -> Dihydroneopterin + Phosphate  (default)
   Genes: I6I11_02615 or I6I11_08125

301. Dihydroneopterin aldolase reversible, EC 4.1.2.25
   Dihydroneopterin <-> 6-hydroxymethyl dihydropterin + Glycolaldehyde  (default)
   Genes: I6I11_07005

302. 6-hydroxymethyl-dihydropterin pyrophosphokinase, EC 2.7.6.3
   6-hydroxymethyl dihydropterin + ATP -> 6-hydroxymethyl-dihydropterin pyrophosphate + AMP + H+  (default)
   Genes: I6I11_07000

303. Dihydropteroate synthase, EC 2.5.1.15
   4-Aminobenzoate + 6-hydroxymethyl-dihydropterin pyrophosphate -> Dihydropteroate + Diphosphate  (default)
   Genes: I6I11_07010 or I6I11_01020

304. Glycolaldehyde dehydrogenase, EC 1.2.1.21
   Glycolaldehyde + H2O + NAD+ -> Glycolate + 2 H+ + NADH  (default)
   Genes: I6I11_07350

305. Glycolate oxidase, EC 1.1.3.15
   Glycolate + O2 -> Glyoxylate + Hydrogen peroxide  (default)
   Genes: I6I11_01145

306. Glyoxalate carboligase, EC 4.1.1.47
   2 Glyoxylate + H+ -> 2-Hydroxy-3-oxopropanoate + CO2  (default)
   Genes: I6I11_12895

307. Glycolate dehydrogenase (NAD), EC 1.1.1.26, 1.1.1.29, 1.1.1.79
   Glyoxylate + H+ + NADH -> Glycolate + NAD+  (default)
   Genes: I6I11_10995 or I6I11_05730

308. Glycolate dehydrogenase (NADP), EC 1.1.1.79
   Glyoxylate + H+ + NADPH -> Glycolate + NADP+  (default)
   Genes: I6I11_05730

309. Deoxyribokinase, EC 2.7.1.15
   ATP + Deoxyribose -> 2-Deoxy-D-ribose 5-phosphate + ADP + H+  (default)
   Genes: I6I11_03440

310. Deoxyribose-phosphate aldolase, EC 4.1.2.4
   2-Deoxy-D-ribose 5-phosphate -> Acetaldehyde + Glyceraldehyde 3-phosphate  (default)
   Genes: I6I11_05165

311. Alcohol dehydrogenase  reverse rxn  acetaldehyde   ethanol, EC 1.1.1.1, 1.1.1.71
   Acetaldehyde + H+ + NADH <-> Ethanol + NAD+  (default)
   Genes: I6I11_00535 or I6I11_01660 or I6I11_03615

312. Alcohol dehydrogenase (ethanol), EC 1.1.1.1, 1.1.1.71
   Ethanol + NAD+ <-> Acetaldehyde + H+ + NADH  (default)
   Genes: I6I11_00535

313. Alcohol dehydrogenase (ethanol, NADP), EC 1.1.1.1, 1.1.1.184, 1.1.1.2, 1.1.1.21, 1.1.1.71
   Ethanol + NADP+ <-> Acetaldehyde + H+ + NADPH  (default)
   Genes: I6I11_01660

314. Aldehyde dehydrogenase (acetaldehyde, NAD), EC 1.2.1.3, 1.2.1.5
   Acetaldehyde + H2O + NAD+ -> Acetate + 2 H+ + NADH  (default)
   Genes: I6I11_07350 or I6I11_08925 or I6I11_12775

315. Aldehyde dehydrogenase (acetaldehyde, NADP), EC 1.2.1.-, 1.2.1.4, 1.2.1.5
   Acetaldehyde + H2O + NADP+ -> Acetate + 2 H+ + NADPH  (default)
   Genes: I6I11_07350 or I6I11_08925

316. Dihydrouracil dehydrogenase (NADP), EC 1.3.1.2
   5,6-dihydrouracil + NADP+ <-> H+ + NADPH + Uracil  (default)

317. Uracil phosphoribosyltransferase, EC 2.4.2.9
   5-Phospho-alpha-D-ribose 1-diphosphate + Uracil -> Diphosphate + UMP  (default)
   Genes: I6I11_12255 or I6I11_02065

318. 5'-nucleotidase (UMP), EC 3.1.3.5
   H2O + UMP -> Phosphate + Uridine  (default)
   Genes: I6I11_09300 or I6I11_05130

319. Uridine hydrolase, EC 3.2.2.3
   H2O + Uridine -> D-Ribose + Uracil  (default)
   Genes: I6I11_03450

320. UMP kinase, EC 2.7.4.14, 2.7.4.22, 2.7.4.4
   ATP + UMP <-> ADP + UDP  (default)
   Genes: I6I11_02720 and I6I11_04145

321. 3-hydroxyacyl-CoA dehydratase (3-hydroxyisobutyryl-CoA) (mitochondria), EC 4.2.1.17
   2-Methylprop-2-enoyl-CoA + H2O -> (S)-3-Hydroxyisobutyryl-CoA  (default)
   Genes: I6I11_07065 or I6I11_08695 or I6I11_00350

322. 2 Methylprop 2 enoyl CoA  2 Methylbut 2 enoyl CoA, EC 4.2.1.17
   Trans-2-Methylbut-2-enoyl-CoA + H2O -> (S)-3-Hydroxy-2-methylbutyryl-CoA  (default)
   Genes: I6I11_07065 or I6I11_08685 or I6I11_08695 or I6I11_00350

323. 3 hydroxyacyl CoA dehydrogenase  2 Methylacetoacetyl CoA, EC 1.1.1.178, 1.1.1.35
   (S)-3-Hydroxy-2-methylbutyryl-CoA + NAD+ <-> 2-Methyl-3-acetoacetyl-CoA + H+ + NADH  (default)
   Genes: I6I11_12560 or I6I11_00375 or I6I11_05885

324. 2-Methylacetyl-CoA thiolase, EC 2.3.1.16, 2.3.1.9
   2-Methyl-3-acetoacetyl-CoA + CoA -> Acetyl-CoA + Propanoyl-CoA  (default)
   Genes: I6I11_06710 or I6I11_00340

325. Propanoyl-CoA:NADP+ 2-oxidoreductase, EC 1.3.1.-, 1.3.1.84
   NADP+ + Propanoyl-CoA <-> H+ + NADPH + Propenoyl-CoA  (default)
   Genes: I6I11_08625

326. Propionyl-CoA carboxylase, EC 6.4.1.3
   ATP + Bicarbonate + Propanoyl-CoA -> ADP + H+ + (S)-Methylmalonyl-CoA + Phosphate  (default)
   Genes: I6I11_12325 and I6I11_12370

327. Methylmalonyl-CoA decarboxylase, EC 4.1.1.41, 4.1.1.9
   H+ + (S)-Methylmalonyl-CoA -> CO2 + Propanoyl-CoA  (default)
   Genes: I6I11_08030

328. Phosphate acetyltransferase, EC 2.3.1.222, 2.3.1.8
   Phosphate + Propanoyl-CoA -> CoA + Propanoyl phosphate  (default)
   Genes: I6I11_07220

329. Ferrochelatase, EC 4.99.1.1
   Fe2+ + Protoporphyrin -> 2 H+ + Protoheme C34H30FeN4O4  (default)
   Genes: I6I11_02365

330. Heme O synthase, EC 2.5.1.-
   Farnesyl diphosphate + H2O + Protoheme C34H30FeN4O4 -> Heme O C49H56FeN4O5 + Diphosphate  (default)
   Genes: I6I11_02235

331. Formyl coa hydrolase, EC 3.1.2.10
   Formyl-CoA(4-) + H2O -> CoA + Formate + H+  (default)
   Genes: I6I11_03225

332. 5 formethyltetrahydrofolate cyclo ligase, EC 6.3.3.2
   5-Formyltetrahydrofolate + ATP -> ADP + 5,10-Methenyltetrahydrofolate + Phosphate  (default)
   Genes: I6I11_13805

333. Galactokinase, EC 2.7.1.6
   ATP + D-Galactose <-> ADP + Alpha-D-Galactose 1-phosphate + H+  (default)
   Genes: I6I11_12500

334. Galactose 1 phosphate uridylyltransferase, EC 2.7.7.10, 2.7.7.64
   Alpha-D-Galactose 1-phosphate + H+ + UTP <-> Diphosphate + UDPgalactose  (default)
   Genes: I6I11_12495 or I6I11_04065

335. UDPglucose 4-epimerase, EC 5.1.3.2
   UDPglucose <-> UDPgalactose  (default)
   Genes: I6I11_03700

336. UDPglucose--hexose-1-phosphate uridylyltransferase, EC 2.7.7.12
   Alpha-D-Galactose 1-phosphate + UDPglucose <-> D-Glucose 1-phosphate + UDPgalactose  (default)
   Genes: I6I11_12495

337. UTP-glucose-1-phosphate uridylyltransferase (irreversible), EC 2.7.7.64, 2.7.7.9
   D-Glucose 1-phosphate + H+ + UTP -> Diphosphate + UDPglucose  (default)
   Genes: I6I11_00150

338. Glucose-1-phosphate adenylyltransferase, EC 2.7.7.27
   ATP + D-Glucose 1-phosphate + H+ -> ADPglucose + Diphosphate  (default)
   Genes: I6I11_01055

339. ADPglucose diphosphatase, EC 3.6.1.13, 3.6.1.21, 3.6.1.9
   ADPglucose + H2O -> AMP + D-Glucose 1-phosphate + 2 H+  (default)

340. Phosphoglucomutase, EC 5.4.2.2, 5.4.2.5, 5.4.2.8
   D-Glucose 1-phosphate <-> D-Glucose 6-phosphate  (default)
   Genes: I6I11_02435 or I6I11_06480

341. Glucose-6-phosphate phosphatase, EC 3.1.3.58, 3.1.3.9
   D-Glucose 6-phosphate + H2O -> D-Glucose + Phosphate  (default)
   Genes: I6I11_03390

342. Hexokinase (D-glucose:ATP), EC 2.7.1.1, 2.7.1.2
   ATP + D-Glucose -> ADP + D-Glucose 6-phosphate + H+  (default)
   Genes: I6I11_03390 or I6I11_04775

343. Maltose 6  phosphate glucosidase, EC 3.2.1.122
   H2O + Maltose 6'-phosphate <-> D-Glucose 6-phosphate + D-Glucose  (default)

344. 1D-myo-inositol-3-phosphate lyase (isomerizing), EC 5.5.1.4
   D-Glucose 6-phosphate <-> 1D-myo-Inositol 3-phosphate  (default)

345. 1D-myo-Inositol 3-phosphate phosphohydrolase, EC 3.1.3.25
   H2O + 1D-myo-Inositol 3-phosphate -> Myo-Inositol + Phosphate  (default)
   Genes: I6I11_13500 or I6I11_03385 or I6I11_04445

346. Galactitol-1-phosphate dehydrogenase, EC 1.1.1.251
   Galactitol 1-phosphate + NAD+ <-> H+ + NADH + D-Tagatose 6-phosphate  (default)

347. Gluconokinase, EC 2.7.1.12
   ATP + D-Gluconate <-> 6-Phospho-D-gluconate + ADP + H+  (default)

348. Phosphogluconate dehydrogenase, EC 1.1.1.351, 1.1.1.44
   6-Phospho-D-gluconate + NADP+ -> CO2 + NADPH + D-Ribulose 5-phosphate  (default)
   Genes: I6I11_02610

Subsystem: Metabolic pathways